Relations of Homo sapiens STAP2 in Comparative Toxicogenomics Database, through Pathway Commons
Gene-to-gene relations here were derived automatically, often by joining two papers through a shared chemical. They need not mean that one gene acts on the other.

STAP2 has its expression controlled by NOG [PMID 27188386]; TGFB1 [PMID 30165855].
STAP2 is affected by (-)-epigallocatechin 3-gallate [PMID 31195006]; 17beta-estradiol [PMID 30165855]; 2,3,7,8-tetrachlorodibenzodioxine [PMID 20106945, 32109520, 33387578]; N(alpha)-methyl-L-tryptophan [PMID 31054353]; aristolochic acid A [PMID 33212167]; benzo[a]pyrene [PMID 19770486, 27901495, 32234424]; bis(2-ethylhexyl) phthalate [PMID 31163220]; calcitriol [PMID 21592394]; carbamazepine [PMID 25979313]; cyclosporin A [PMID 20106945]; dorsomorphin [PMID 27188386]; doxorubicin [PMID 29803840]; isotretinoin [PMID 20436886]; methylisothiazolinone [PMID 31629900]; paracetamol [PMID 21420995, 29067470]; phenylmercury acetate [PMID 26272509, 27188386]; pinostrobin [PMID 37164308]; testosterone [PMID 21592394]; trichostatin A [PMID 24935251]; valproic acid [PMID 25979313, 28001369, 29154799].